Pathway figure: MTOR signaling pathway
Paper: Well-differentiated pancreatic neuroendocrine tumors: from genetics to therapy. Roeland F. de Wilde, et al. Nat Rev Gastroenterol Hepatol. ;9(4):199-208. PMC3544293, F2
Text mining of the figure suggests these Homo sapiens genes: EGFR, IRS1, PTEN, STK11, MTOR, RICTOR, TSC1, TSC2, RHEB

Caption: The mTOR signaling pathway. Mutations in the gene that encodes PI3K are activating (*), whereas those in the genes that encode PTEN and TSC2 are inactivating (‡) in PanNETs. Rapalogs are first-generation inhibitors of mTOR complex 1 (mTORC1) and include everolimus. Abbreviations: 4E-BP1, eIF4E-binding protein 1; AMPK, AMP-activated kinase; EGFR, epidermal growth factor receptor; IGFR, insulin-like growth factor receptor; IRS1, insulin receptor substrate 1; GβL, G protein β subunit-like; mTOR, mammalian target of rapamycin; PI3K, phosphatidylinositol 3-kinase; PTEN, phosphatase and tensin homolog deleted at chromosome 10; Raptor, regulatory associated protein of mTOR; Rheb, Ras homolog enriched in brain; Rictor, rapamycin-insensitive companion of mTOR; S6K1, p70 S6 kinase 1; Sin1, stress-activated protein kinase interaction protein 1; STK11, serine/threonine-protein kinase 11; TSC, tuberous sclerosis complex.
